L-arginine biosynthesis in Streptococcus pneumoniae (strain 70585)

Class: Amino-acid biosynthesis

Sub-pathway: carbamoyl phosphate from bicarbonate
Step 1 of 1: Carbamoyl phosphate synthase large chain, gene carB (SP70585_1338), UniProt C1C7Q3, EC 6.3.4.16, 6.3.5.5
  hydrogencarbonate + L-glutamine + 2 ATP + H2O = carbamoyl phosphate + L-glutamate + 2 ADP + phosphate + 2 H(+) [RHEA:18633]
  hydrogencarbonate + NH4(+) + 2 ATP = carbamoyl phosphate + 2 ADP + phosphate + 2 H(+) [RHEA:18029]
  Cofactors: Mg(2+), Mn(2+)
  Function: Large subunit of the glutamine-dependent carbamoyl phosphate synthetase (CPSase). CPSase catalyzes the formation of carbamoyl phosphate from the ammonia moiety of glutamine, carbonate, and phosphate donated by ATP, constituting the first step of 2 biosynthetic pathways, one leading to arginine and/or urea and the other to pyrimidine nucleotides. The large subunit (synthetase) binds the substrates ammonia (free or transferred from glutamine from the small subunit), hydrogencarbonate and ATP and carries out an ATP-coupled ligase reaction, activating hydrogencarbonate by forming carboxy phosphate which reacts with ammonia to form carbamoyl phosphate.
  Evidence for the pathway: by sequence model

Sub-pathway: L-arginine from L-ornithine and carbamoyl phosphate
Step 3 of 3: Argininosuccinate lyase, gene argH (SP70585_0178), UniProt C1CAC7, EC 4.3.2.1
  2-(N(omega)-L-arginino)succinate = fumarate + L-arginine [RHEA:24020]
  Location: Cytoplasm
  Evidence for the pathway: by sequence model
